Reactions and enzymes of one metabolic pathway
1. dimethylallyl diphosphate + isopentenyl diphosphate = diphosphate + geranyl diphosphate
   enzyme: dimethylallyltranstransferase (EC 2.5.1.1) [Homo sapiens FDPS, GGPS1; Mus musculus Fdps, Ggps1; Saccharomyces cerevisiae S288C ERG20, BTS1; Arabidopsis thaliana FPS1, FPS2, GGPPS1, GGPPS2, GGPP3, GGPP4, GGPP6, At2g18620, At3g14510, GGPPS9, At3g20160, At3g29430]; (2E,6E)-farnesyl diphosphate synthase (EC 2.5.1.10) [Homo sapiens FDPS, GGPS1; Mus musculus Fdps, Ggps1; Saccharomyces cerevisiae S288C ERG20, BTS1; Escherichia coli K-12 ispA; Arabidopsis thaliana FPS1, FPS2, GGPPS1, GGPPS2, GGPP3, GGPP4, GGPP6, At2g18620, At3g14510, GGPPS9, At3g20160, At3g29430; Bacillus subtilis subsp. subtilis str. 168 ispA]; geranylgeranyl diphosphate synthase (EC 2.5.1.29) [Homo sapiens GGPS1; Mus musculus Ggps1; Saccharomyces cerevisiae S288C BTS1; Arabidopsis thaliana GGPPS1, GGPPS2, GGPP3, GGPP4, GGPP6, At2g18620, At3g14510, GGPPS9, At3g20160, At3g29430, At3g32040, SPS1]; chrysanthemyl diphosphate synthase (EC 2.5.1.67); lavandulyl diphosphate synthase (EC 2.5.1.69)
   note: natural substrates
   ids: KEGG R01658; MetaCyc GPPSYN-RXN; SABIO-RK 1793; BRENDA BR47563
2. beta-myrcene + reduced [NADPH-hemoprotein reductase] + dioxygen = (4S)-(+)-ipsdienol + oxidized [NADPH-hemoprotein reductase] + H2O
   enzyme: ipsdienol synthase (EC 1.14.14.31)
   note: natural substrates, generic, protein
   ids: MetaCyc RXN-15039
3. beta-myrcene + reduced [NADPH-hemoprotein reductase] + dioxygen = (4R)-(-)-ipsdienol + oxidized [NADPH-hemoprotein reductase] + H2O
   enzyme: ipsdienol synthase (EC 1.14.14.31)
   note: natural substrates, generic, protein
   ids: MetaCyc RXN-15040
4. geranyl diphosphate = myrcene + diphosphate
   enzyme: myrcene synthase (EC 4.2.3.15) [Arabidopsis thaliana TPS24, TPS10]; (R)-limonene synthase (EC 4.2.3.20)
   note: myrcene synthase; natural substrates
   ids: KEGG R02009; MetaCyc RXN-5110; BRENDA BR22830
Gene names in square brackets are Swiss-Prot proteins with that EC number.

Pathway: ipsdienol biosynthesis (MetaCyc pathway; reactions matched in BKMS-react)